Pathway figure: Pathway-analyses based on decreased (green) and increased (red) genes detected in fibrosarcoma cells after 24 h treatment with doxorubicin
Paper: Response rate of fibrosarcoma cells to cytotoxic drugs on the expression level correlates to the therapeutic response rate of fibrosarcomas and is mediated by regulation of apoptotic pathways. Marcus Lehnhardt, et al. BMC Cancer. 2005;5:74-74. PMC1183194, Figure 5
Text mining of the figure suggests these Homo sapiens genes: CYC1, APAF1, GZMB, CASP9, CASP4, CASP7, BIRC2, CASP3, CASP1, CASP2, CASP6, DFFB, DFFA, APP, LMNA, LMNB1

Caption: Pathway-analyses based on decreased (green) and increased (red) genes detected in fibrosarcoma cells after 24 h treatment with doxorubicin. Results shown for caspases. Signaling pathway maps were identified using the software package Pathway Assist. A minimum of 3 interacting genes is the required criteria for creation of a map (Software: Pathway Assist™ Stratagene).
